CCDC88C (Homo sapiens): relations recorded in Comparative Toxicogenomics Database
Gene-to-gene relations here were derived automatically, often by joining two papers through a shared chemical. They need not mean that one gene acts on the other.

CCDC88C has its expression controlled by INS [PMID 28628672]; NOG [PMID 27188386]; TGFB1 [PMID 30165855].
CCDC88C is affected by (-)-demecolcine [PMID 23649840]; 17beta-estradiol [PMID 23019147, 30165855, 31614463]; 2,3,7,8-tetrachlorodibenzodioxine [PMID 20106945, 21632981, 34747641]; 3-isobutyl-1-methyl-7H-xanthine [PMID 28628672]; 4,4'-sulfonyldiphenol [PMID 28628672]; Arsenic [PMID 25304211]; FR900359 [PMID 37730182]; N(alpha)-methyl-L-tryptophan [PMID 31054353]; afimoxifene [PMID 21233418]; aflatoxin B1 [PMID 30157460]; all-trans-retinoic acid [PMID 23724009, 33167477]; aristolochic acid A [PMID 33212167]; benzo[a]pyrene [PMID 20064835, 21569818, 27901495, 30157460]; benzo[a]pyrene diol epoxide I [PMID 19150397]; benzo[e]pyrene [PMID 30157460]; bisphenol A [PMID 31601247]; caffeine [PMID 35688186]; calcitriol [PMID 16002434]; cisplatin [PMID 27392435]; coumestrol [PMID 19167446]; cyclosporin A [PMID 25562108]; dexamethasone [PMID 28628672]; dicrotophos [PMID 28302478]; dorsomorphin [PMID 27188386]; estrogen [PMID 21233418].
CCDC88C is affected by formaldehyde [PMID 23649840]; hydroquinone [PMID 31256213]; indometacin [PMID 28628672]; methapyrilene [PMID 30157460]; nickel atom [PMID 24768652, 25583101]; nickel sulfate [PMID 22714537]; potassium chromate [PMID 22714537]; sodium arsenite [PMID 28589171]; valproic acid [PMID 23179753, 24383497, 24935251, 25979313, 26272509, 27188386 and 1 more].